EC 3.4.22.B8: Tpr proteinase (Porphyromonas gingivalis) (BRENDA)
Class: Hydrolases > Acting on peptide bonds (peptidases) > Cysteine endopeptidases
Synonyms: C02.022

Protein in Porphyromonas gingivalis: tpr (P25806) (W83) [Bourgeau 1992]; studied in [Park 1997]
Natural substrates and products in Porphyromonas gingivalis: the protease constitutes an important virulence factor [Bourgeau 1992]; inducible expression, regulation occurs at the transcriptional level [Park 1997]
Substrates and products in Porphyromonas gingivalis: Azocoll + H2O -> ? [Bourgeau 1992]; Bovine serum albumin + H2O -> ? [Bourgeau 1992]; casein + H2O -> ? [Bourgeau 1992]; denatured collagen + H2O -> ? (no activity on native collagen) [Bourgeau 1992]; no activity on synthetic peptides such as BAPNA and Gly-Pro-nitroanilide [Bourgeau 1992]
Activators (+) in Porphyromonas gingivalis: 2-mercaptoethanol (stimulates) [Bourgeau 1992]; cysteine (stimulates) [Bourgeau 1992]; dithiothreitol (stimulates) [Bourgeau 1992]
Inhibitors (-) in Porphyromonas gingivalis: Ca2+ (inhibitory concentration: 15-20 mM) [Bourgeau 1992]; Co2+ (inhibitory below 5 mM) [Bourgeau 1992]; Cu2+ (inhibitory below 5 mM) [Bourgeau 1992]; EDTA [Bourgeau 1992]; Fe2+ (inhibitory below 5 mM) [Bourgeau 1992]; Hg2+ (inhibitory below 5 mM) [Bourgeau 1992]; Mg2+ (inhibitory concentration: 15-20 mM) [Bourgeau 1992]; Mn2+ (inhibitory concentration: 5-10 mM) [Bourgeau 1992]; NEM [Bourgeau 1992]; Ni2+ (inhibitory below 5 mM) [Bourgeau 1992]; PCMB [Bourgeau 1992]; TLCK [Bourgeau 1992]; TPCK [Bourgeau 1992]; Zn2+ (inhibitory below 5 mM) [Bourgeau 1992]
Localisation in Porphyromonas gingivalis: membrane (associated) [Park 1997]
Subunits in Porphyromonas gingivalis: x * 64000, SDS-PAGE [Bourgeau 1992]; dimer (2 * 55000) [Park 1997]
Molecular weight in Porphyromonas gingivalis: 64000 Da (x * 64000, SDS-PAGE) [Bourgeau 1992]; 55000 Da (2 * 55000) [Park 1997]
pH optimum in Porphyromonas gingivalis: 6.5-12 [Bourgeau 1992]
Temperature optimum in Porphyromonas gingivalis: 45-70 °C [Bourgeau 1992]
Temperature range in Porphyromonas gingivalis: inactive at or below 20 C when azocoll is the substrate, inactive at 90 C [Bourgeau 1992]
Cloning in Porphyromonas gingivalis: expression in Escherichia coli [Bourgeau 1992]

Protein in Porphyromonas gingivalis W83: tpr (P25806) (W83) [Bourgeau 1992]
Natural substrates and products in Porphyromonas gingivalis W83: the protease constitutes an important virulence factor [Bourgeau 1992]
Substrates and products in Porphyromonas gingivalis W83: Azocoll + H2O -> ? [Bourgeau 1992]; Bovine serum albumin + H2O -> ? [Bourgeau 1992]; casein + H2O -> ? [Bourgeau 1992]; no activity on synthetic peptides such as BAPNA and Gly-Pro-nitroanilide [Bourgeau 1992]

References:
[Bourgeau 1992] Bourgeau, G.; Lapointe, H.; Peloquin, P.; Mayrand, D. Cloning, expression, and sequencing of a protease gene (tpr) from Porphyromonas gingivalis W83 in Escherichia coli (1992), Infect. Immun., 60, 3186-3192.
[Park 1997] Park, Y.; Lu, B.; mazur, C.; McBride, B.C. Inducible expression of a Porphyromonas gingivalis W83 membrane-associated protease (1997), Infect. Immun., 65, 1101-1104.